Relations of Homo sapiens CEP135 in Comparative Toxicogenomics Database, through Pathway Commons
This database curates links between chemicals and genes. Its gene-to-gene pairs are inferred by rule, often only because both genes are linked to the same chemical, so the cited papers may not show a direct effect.

CEP135 has its expression controlled by INS [PMID 28628672]; PIK3CA [PMID 20453058]; PPARA [PMID 19710929].
CEP135 has its state changed by AQP7 [PMID 11972053, 32406909]; AQP9 [PMID 11972053, 19341753, 32406909]; AS3MT [PMID 28537708, 32406909]; CTSL [PMID 23968587, 32406909]; GSTO1 [PMID 16930657, 32406909]; PNP [PMID 12928150, 19248796, 32406909]; SLCO1B1 [PMID 16479312, 32406909].
CEP135 is affected by (-)-demecolcine [PMID 23649840]; 3-isobutyl-1-methyl-7H-xanthine [PMID 28628672]; CGP 52608 [PMID 28238834]; Copper [PMID 20971185]; FR900359 [PMID 37730182]; N(alpha)-methyl-L-tryptophan [PMID 31054353]; Resveratrol [PMID 23557933]; T-2 toxin [PMID 34581912]; Vincristine [PMID 23649840]; all-trans-retinoic acid [PMID 15498508, 33167477]; aristolochic acid A [PMID 33212167]; arsenite(3-) [PMID 32406909]; benzo[a]pyrene [PMID 27901495]; bisphenol A [PMID 33376534]; bisphenol F [PMID 28628672]; cadmium dichloride [PMID 26472689]; cisplatin [PMID 27392435]; clorgyline [PMID 19691856]; cyclosporin A [PMID 25562108]; dexamethasone [PMID 28628672]; indometacin [PMID 28628672]; perfluorooctane-1-sulfonic acid [PMID 27153767, 37528559]; pirinixic acid [PMID 19710929]; quercetin [PMID 21632981]; sodium arsenite [PMID 21925251].
CEP135 is affected by sunitinib [PMID 31533062]; tamibarotene [PMID 15498508]; testosterone [PMID 33359661]; valproic acid [PMID 24935251, 25979313, 28001369].
CEP135 is in a complex with G3BP1; RORA.